Pathway: phospholipid metabolism
Organism: Aeromonas salmonicida (strain A449)

Class: Lipid metabolism

Member: Phosphate acyltransferase, gene plsX (ASA_2057), UniProt A4SMK2, EC 2.3.1.274
  a fatty acyl-[ACP] + phosphate = an acyl phosphate + holo-[ACP] [RHEA:42292]
  Location: Cytoplasm
  Evidence for the pathway: by sequence model
Member: Glycerol-3-phosphate acyltransferase, gene plsY (ASA_0439), UniProt A4SI95, EC 2.3.1.275
  an acyl phosphate + sn-glycerol 3-phosphate = a 1-acyl-sn-glycero-3-phosphate + phosphate [RHEA:34075]
  Location: Cell inner membrane; Multi-pass membrane protein
  Function: Catalyzes the transfer of an acyl group from acyl-phosphate (acyl-PO(4)) to glycerol-3-phosphate (G3P) to form lysophosphatidic acid (LPA). This enzyme utilizes acyl-phosphate as fatty acyl donor, but not acyl-CoA or acyl-ACP.
  Evidence for the pathway: by sequence model
